Idoxuridine Action Pathway (SMP0125892)

Organism: Homo sapiens
Category: Metabolite Pathway / Drug Action

Genes in the diagram
CDR20291_0805

Compounds and other labels in the diagram
Idoxuridine; Thymidine

Description
Idoxuridine is a pyrimidine analog antiviral used for the treatment of viral eye infections, including herpes simplex keratitis. In chemical structure idoxuridine closely approximates the configuration of thymidine. As a result, idoxuridine is able to replace thymidine in the enzymatic step of viral replication or "growth". The consequent production of faulty DNA results in a pseudostructure which cannot infect or destroy tissue. The virus infected cell may only be attacked during the period of active synthesis of DNA. This in turn inhibits thymidylate phosphorylase and viral DNA polymerases from properly functioning. The effect of Idoxuridine results in the inability of the virus to reproduce or to infect/destroy tissue.

References
PMID 15458233, PMID 10392098, PMID 10209337, PMID 20033312, PMID 19178072, PMID 29126136